EC 4.1.1.18: lysine decarboxylase (BRENDA) (part 4 of 4)
Reaction: L-lysine = cadaverine + CO2

Protein in Eikenella corrodens: studied in [Levine 2001]; ECORLD (Q9Z4R7) [Lohinai 2012]
Application in Eikenella corrodens: medicine (lysine appears important for dental biofilm accumulation and the epithelial barrier to bacterial proinflammatory agents. After oral hygiene restriction, lysine decarboxylase activity seems to determine dental biofilm lysine content and biofilm accumulation. When biofilm lysine exceeds minimal blood plasma content after oral hygiene restriction, less gingival crevicular fluid appears despite more biofilm) [Lohinai 2012]
Names used in Eikenella corrodens: ECORLD [Lohinai 2012]

Protein in Thermus thermophilus: isozymes TT1887, TT1465 [Kukimoto-Niino 2004]
Subunits in Thermus thermophilus: hexamer (isozyme TT1465, crystallization data) [Kukimoto-Niino 2004]; tetramer (isozyme TT1887, crystallization data) [Kukimoto-Niino 2004]
Crystal structure in Thermus thermophilus: both isozymes TT1465 and TT1887 [Kukimoto-Niino 2004]

Organism in unnamed organism: no activity in Marinovum algicola [Lafay 1995]; no activity in Marinovum algicola ATCC 51442 [Lafay 1995]; no activity in Phaeobacter gallaeciensis BS107 [Ruiz-Ponte 1998]; no activity in Loktanella hongkongensis [Lau 2004]

Protein in Salmonella enterica subsp. enterica serovar Typhimurium: studied in [Alvarez-Ordonez 2010]
Natural substrates and products in Salmonella enterica subsp. enterica serovar Typhimurium: L-Lys -> Cadaverine + CO2 [Alvarez-Ordonez 2010]
Expression in Salmonella enterica subsp. enterica serovar Typhimurium: up-regulated (cadA (encoding the lysine decarboxylase) shows higher relative expression level in acid adapted cells than non-acid adapted cells) [Alvarez-Ordonez 2010]
Names used in Salmonella enterica subsp. enterica serovar Typhimurium: CadA [Alvarez-Ordonez 2010]

Protein in Streptomyces coelicolor ATCC BAA-471: desA (Q9L072) [Burrell 2012]
Substrates and products in Streptomyces coelicolor ATCC BAA-471: L-2,4-diaminobutanoate -> 1,3-diaminopropane + CO2 [Burrell 2012]; L-lysine -> 1,5-diaminopentane + CO2 (best substrate) [Burrell 2012]; L-ornithine -> 1,4-diaminobutane + CO2 [Burrell 2012]

Protein in Mycoplasma dispar: studied in [Poesoe 1984]
Substrates and products in Mycoplasma dispar: L-Lys -> Cadaverine + CO2 [Poesoe 1984]
Inhibitors (-) in Mycoplasma dispar: DL-alpha-Difluoromethyllysine [Poesoe 1984]

Protein in Ligilactobacillus saerimneri 30a ATCC 33222: studied in [Romano 2013]
Substrates and products in Ligilactobacillus saerimneri 30a ATCC 33222: L-lysine -> cadaverine + CO2 [Romano 2013]; no substrates: lysine, 2,4-diaminobutanoate, arginine [Romano 2013]

Protein in Anchusa italica / Arum maculatum / Asarum maculatum / Astragalus cicer / Astragalus glycyphyllos / Atropa belladonna / Calla palustris / Conium maculatum / Cytisus beanii / Cytisus canariensis / Cytisus scoparius / Dictamnus albus / Galega officinalis / Genista anglica / Genista hispanica / Genista lydia / Genista pilosa / Genista sagittalis / Genista tinctoria / Glycyrrhiza echinata / Laburnum alpinum / Laburnum anagyroides / Levisticum officinale / Lupinus albus / Malva sylvestris / Medicago sativa / Melilotus albus / Mentha suaveolens / Menyanthes trifoliata / Nicotiana tabacum / Oxybasis rubra / Pisum sativum / Robinia pseudoacacia / Ruta graveolens / Sanguisorba officinalis / Saponaria officinalis / Sedum acre / Senecio fuchsii / Sophora tetraptera / Spinacia oleracea / Styphnolobium japonicum / Symphytum officinale / Trollius europaeus / Valeriana excelsa subsp. sambucifolia / Vicia faba: studied in [Schoofs 1983]
Substrates and products in Anchusa italica / Arum maculatum / Asarum maculatum / Astragalus cicer / Astragalus glycyphyllos / Atropa belladonna / Calla palustris / Conium maculatum / Cytisus beanii / Cytisus canariensis / Cytisus scoparius / Dictamnus albus / Galega officinalis / Genista anglica / Genista hispanica / Genista lydia / Genista pilosa / Genista sagittalis / Genista tinctoria / Glycyrrhiza echinata / Laburnum alpinum / Laburnum anagyroides / Levisticum officinale / Lupinus albus / Malva sylvestris / Medicago sativa / Melilotus albus / Mentha suaveolens / Menyanthes trifoliata / Nicotiana tabacum / Oxybasis rubra / Pisum sativum / Robinia pseudoacacia / Ruta graveolens / Sanguisorba officinalis / Saponaria officinalis / Sedum acre / Senecio fuchsii / Sophora tetraptera / Spinacia oleracea / Styphnolobium japonicum / Symphytum officinale / Trollius europaeus / Valeriana excelsa subsp. sambucifolia / Vicia faba: L-Lys -> Cadaverine + CO2 [Schoofs 1983]

Protein in Shimia aestuarii: JC2049 [Lee 2007]
Names used in Shimia aestuarii: lysine decarboxylase [Lee 2007]

Protein in Salmonella enterica subsp. enterica serovar Typhimurium CECT 443: studied in [Alvarez-Ordonez 2010]
Natural substrates and products in Salmonella enterica subsp. enterica serovar Typhimurium CECT 443: L-Lys -> Cadaverine + CO2 [Alvarez-Ordonez 2010]

Protein in Burkholderia sp. AIU 395: bifunctional L-lysine oxidase/decarboxylase [Sugawara 2014]
Substrates and products in Burkholderia sp. AIU 395: L-lysine -> cadaverine + CO2 (enzyme is a bifunctional L-lysine oxidase/decarboxylase, the decarboxylation reaction takes place 150 times faster than the oxidation reaction) [Sugawara 2014]

Protein in Klebsiella oxytoca DSM 6673: studied in [Li 2014, Li 2016b]
Natural substrates and products in Klebsiella oxytoca DSM 6673: L-lysine -> cadaverine + CO2 [Li 2014, Li 2016b]

Protein in Hafnia alvei AS1.1009: studied in [Wang 2015]
Natural substrates and products in Hafnia alvei AS1.1009: L-lysine -> cadaverine + CO2 [Wang 2015]

Protein in Escherichia coli K-12 / B: cadA (P0A9H3) [Hong 2017]
Natural substrates and products in Escherichia coli K-12 / B: L-lysine -> cadaverine + CO2 [Hong 2017]

Protein in Klebsiella oxytoca ATCC 8724 / DSM 4798 / JCM 20051 / NBRC 3318 / NRRL B-199 / KCTC 1686: A0A0H3H393 [Li 2016a]
Natural substrates and products in Klebsiella oxytoca ATCC 8724 / DSM 4798 / JCM 20051 / NBRC 3318 / NRRL B-199 / KCTC 1686: L-lysine -> cadaverine + CO2 [Li 2016a]

Protein in Mus musculus / no activity in Rattus norvegicus: all of the detectable lysine decarboxylase activity is due to the action of ornithine decarboxylase [Pegg 1979]

Protein in Thermus thermophilus HB8 / ATCC 27634 / DSM 579: isozymes TT1887, TT1465 [Kukimoto-Niino 2004]

Protein in no activity in Thalassobius mediterraneus / no activity in Thalassobius mediterraneus XSM19 / no activity in Thalassococcus halodurans / no activity in Thalassococcus halodurans UST050418-052: studied in [Lee 2007]

Protein in Shimia aestuarii JC2049: JC2049 [Lee 2007]

Natural substrates and products in Salmonella enterica subsp. enterica serovar Typhimurium CECT 44: L-Lys -> Cadaverine + CO2 [Alvarez-Ordonez 2010]

References:
[Poesoe 1984] Poesoe, H.; McCann, P.P.; Tanskanen, R.; Bey, P.; Sjoerdsma, A. Inhibition of growth of Mycoplasma dispar by DL-alpha-difluoromethyllsine, a selective irreversible inhibitor of lysine decarboxylase, and reversal by cadaverine (1,5-diaminopentane) (1984), Biochem. Biophys. Res. Commun., 125, 205-210.
[Schoofs 1983] Schoofs, G.; Teichmann, S.; Hartmann, T.; Wink, M. Lysine decarboxylase in plants and its integration in quinolizidine alkaloid biosynthesis (1983), Phytochemistry, 22, 65-69.
[Pegg 1979] Pegg, A.E.; McGill, S. Decarboxylation of ornithine and lysine in rat tissues (1979), Biochim. Biophys. Acta, 568, 416-427.
[Levine 2001] Levine, M.; Progulske-Fox, A.; Denslow, N.D.; Farmerie, W.G.; Smith, D.M.; Swearingen, W.T.; Miller, F.C.; Liang, Z.; Roe, B.A.; Pan, H.Q. Identification of lysine decarboxylase as a mammalian cell growth inhibitor in Eikenella corrodens: possible role in periodontal disease (2001), Microb. Pathog., 30, 179-192.
[Kukimoto-Niino 2004] Kukimoto-Niino, M.; Murayama, K.; Kato-Murayama, M.; Idaka, M.; Bessho, Y.; Tatsuguchi, A.; Ushikoshi-Nakayama, R.; Terada, T.; Kuramitsu, S.; Shirouzu, M.; Yokoyama, S. Crystal structures of possible lysine decarboxylases from Thermus thermophilus HB8 (2004), Protein Sci., 13, 3038-3042.
[Lafay 1995] Lafay, B.; Ruimy, R.; de Traubenberg, C.R.; Breittmayer, V.; Gauthier, M.J.; Christen, R. Roseobacter algicola sp. nov., a new marine bacterium isolated from the phycosphere of the toxin-producing dinoflagellate Prorocentrum lima (1995), Int. J. Syst. Bacteriol., 45, 290-296.
[Ruiz-Ponte 1998] Ruiz-Ponte, C.; Cilia, V.; Lambert, C.; Nicolas, J.L. Roseobacter gallaeciensis sp. nov., a new marine bacterium isolated from rearings and collectors of the scallop Pecten maximus (1998), Int. J. Syst. Bacteriol., 48 Pt 2, 537-542.
[Lau 2004] Lau, S.C.; Tsoi, M.M.; Li, X.; Plakhotnikova, I.; Wu, M.; Wong, P.K.; Qian, P.Y. Loktanella hongkongensis sp. nov., a novel member of the alpha-Proteobacteria originating from marine biofilms in Hong Kong waters (2004), Int. J. Syst. Evol. Microbiol., 54, 2281-2284.
[Lee 2007] Lee, O.O.; Tsoi, M.M.; Li, X.; Wong, P.K.; Qian, P.Y. Thalassococcus halodurans gen. nov., sp. nov., a novel halotolerant member of the Roseobacter clade isolated from the marine sponge Halichondria panicea at Friday Harbor, USA (2007), Int. J. Syst. Evol. Microbiol., 57, 1919-1924.
[Alvarez-Ordonez 2010] Alvarez-Ordonez, A.; Fernandez, A.; Bernardo, A.; Lopez, M. Arginine and lysine decarboxylases and the acid tolerance response of Salmonella typhimurium (2010), Int. J. Food Microbiol., 136, 278-282.
[Romano 2013] Romano, A.; Trip, H.; Lolkema, J.S.; Lucas, P.M. Three-component lysine/ornithine decarboxylation system in Lactobacillus saerimneri 30a (2013), J. Bacteriol., 195, 1249-1254.
[Sugawara 2014] Sugawara, A.; Matsui, D.; Takahashi, N.; Yamada, M.; Asano, Y.; Isobe, K. Characterization of a pyridoxal-5'-phosphate-dependent L-lysine decarboxylase/oxidase from Burkholderia sp. AIU 395 (2014), J. Biosci. Bioeng., 118, 496-501.
[Lohinai 2012] Lohinai, Z.; Keremi, B.; Szoko, E.; Tabi, T.; Szabo, C.; Tulassay, Z.; Levine, M. Bacterial lysine decarboxylase influences human dental biofilm lysine content, biofilm accumulation, and subclinical gingival inflammation (2012), J. Periodontol., 83, 1048-1056.
[Burrell 2012] Burrell, M.; Hanfrey, C.C.; Kinch, L.N.; Elliott, K.A.; Michael, A.J. Evolution of a novel lysine decarboxylase in siderophore biosynthesis (2012), Mol. Microbiol., 86, 485-499.
[Li 2014] Li, N.; Chou, H.; Yu, L.; Xu, Y. Cadaverine production by heterologous expression of Klebsiella oxytoca lysine decarboxylase (2014), Biotechnol. Bioprocess Eng., 19, 965-972 .
[Wang 2015] Wang, C.; Zhang, K.; Zhongjun, C.; Cai, H.; Honggui, W.; Ouyang, P. Directed evolution and mutagenesis of lysine decarboxylase from Hafnia alvei AS1.1009 to improve its activity toward efficient cadaverine production (2015), Biotechnol. Bioprocess Eng., 20, 439-446 .
[Hong 2017] Hong, E.Y.; Lee, S.G.; Park, B.J.; Lee, J.M.; Yun, H.; Kim, B.G. Simultaneously enhancing the stability and catalytic activity of multimeric lysine decarboxylase CadA by engineering interface regions for enzymatic production of cadaverine at high concentration of lysine (2017), Biotechnol. J., 12, 1700278 .
[Li 2016a] Li, N.; Yu, L.; Xu, Y. Heterologous expression and characterization of Klebsiella oxytoca lysine decarboxylase (2016), Chin. J. Biotechnol., 32, 527-531 .
[Li 2016b] Li, N.; Chou, H.; Xu, Y. Improved cadaverine production from mutant Klebsiella oxytoca lysine decarboxylase (2016), Eng. Life Sci., 16, 299-305 .